EC 3.1.3.25, inositol-phosphate phosphatase (SABIO-RK enzyme)
Other names: myo-inositol-phosphate phosphohydrolase; myo-inositol-1(or 4)-monophosphatase; inositol 1-phosphatase; L-myo-inositol-1-phosphate phosphatase; myo-inositol 1-phosphatase; inositol phosphatase; inositol monophosphate phosphatase; inositol-1(or 4)-monophosphatase; myo-inositol-1(or 4)-phosphate phosphohydrolase; myo-inositol monophosphatase; myo-inositol-1-phosphatase
Class: Hydrolases > Acting on ester bonds > Phosphoric monoester hydrolases

Reactions measured:
- H2O + Adenosine 3'-phosphate <-> Phosphate + Adenosine
- H2O + D-Glucose 6-phosphate <-> Phosphate + D-Glucose
- H2O + Glycerol 2-phosphate <-> Phosphate + Glycerol
- H2O + 1D-myo-Inositol 1-phosphate <-> Phosphate + myo-Inositol
- H2O + myo-Inositol 4-phosphate <-> Phosphate + myo-Inositol
- H2O + 1D-myo-Inositol 3-phosphate <-> Phosphate + myo-Inositol
- H2O + 4-Nitrophenyl phosphate <-> Phosphate + p-Nitrophenol
- H2O + Glucose 6-phosphate <-> Phosphate + Glucose
- H2O + sn-Glycerol 1-phosphate <-> Phosphate + Glycerol
- H2O + myo-Inositol phosphate <-> Phosphate + myo-Inositol
- H2O + Adenosine 2'-phosphate <-> Phosphate + Adenosine
- H2O + 1D-myo-Inositol 2-phosphate <-> Phosphate + myo-Inositol
- H2O + Glycerol 3-phosphate <-> Phosphate + Glycerol
- H2O + Propan-1-ol 2-phosphate <-> Phosphate + 1-Propanol
- H2O + D-Galactose 1-phosphate <-> Phosphate + D-Galactose
- H2O + 1-Phosphatidyl-D-myo-inositol 4,5-bisphosphate <-> Phosphate + 1-Phosphatidyl-1D-myo-inositol 4-phosphate